Organism: Homo sapiens
Source: miRTarBase
Content: experimentally tested microRNA to target interactions; genes are those of the organism named

Weak evidence from HITS-CLIP, PMID 19536157 (6):
- IFRD1 (interferon related developmental regulator 1)
- SLC2A8 (solute carrier family 2 member 8)
- ING5 (inhibitor of growth family member 5)
- PRDM12 (PR/SET domain 12)
- RRM2 (ribonucleotide reductase regulatory subunit M2)
- ATP6V1A (ATPase H+ transporting V1 subunit A)

Weak evidence from HITS-CLIP, PMID 23313552 (4):
CAPZA1, IFNAR2, GSN, ATXN7L3B

Weak evidence from HITS-CLIP, PMID 23706177 (1):
- MED28 (mediator complex subunit 28)

Weak evidence from HITS-CLIP, PMID 23824327 (7):
- ACTR2 (actin related protein 2)
- MORC4 (MORC family CW-type zinc finger 4)
- MRM3 (mitochondrial rRNA methyltransferase 3)
- NAV1 (neuron navigator 1)
- OMA1 (OMA1 zinc metallopeptidase)
- SCIMP (SLP adaptor and CSK interacting membrane protein)
- SLC11A1 (solute carrier family 11 member 1)

Weak evidence from HITS-CLIP, PMID 24906430 (1):
- BTBD9 (BTB domain containing 9)

Weak evidence from HITS-CLIP, PMID 27418678 (3):
- NKAIN1 (sodium/potassium transporting ATPase interacting 1)
- ADAMTS17 (ADAM metallopeptidase with thrombospondin type 1 motif 17)
- ACTC1 (actin alpha cardiac muscle 1)

Weak evidence from PAR-CLIP, PMID 20371350 (16):
- ATP6V1B1 (ATPase H+ transporting V1 subunit B1)
- FMNL3 (formin like 3)
- GOSR1 (golgi SNAP receptor complex member 1)
- GPR173 (G protein-coupled receptor 173)
- HES6 (hes family bHLH transcription factor 6)
- HRH2 (histamine receptor H2)
- LRRC3C (leucine rich repeat containing 3C)
- MED26 (mediator complex subunit 26)
- NCAPH (non-SMC condensin I complex subunit H)
- OTUD7B (OTU deubiquitinase 7B)
- RPH3A (rabphilin 3A)
- RRP7A (ribosomal RNA processing 7 homolog A)
- SAMD14 (sterile alpha motif domain containing 14)
- SLC27A1 (solute carrier family 27 member 1)
- SLC7A5 (solute carrier family 7 member 5)
- TRIM67 (tripartite motif containing 67)

Weak evidence from PAR-CLIP, PMID 21572407 (6):
TRAPPC2, RPS6KA5, UBXN2B, DCAF7, TMEM138, NKIRAS2

Weak evidence from PAR-CLIP, PMID 22012620 (5):
- EDA2R (ectodysplasin A2 receptor)
- RPRD2 (regulation of nuclear pre-mRNA domain containing 2)
- ZNF385A (zinc finger protein 385A)
- AGK (acylglycerol kinase)
- VSTM5 (V-set and transmembrane domain containing 5)

Weak evidence from PAR-CLIP, PMID 22100165 (10):
CDH7, HDIP1, MED30, OSBP, RAB6B, SH3BP5L, SLC25A44, SMOC1, TCN2, ZDHHC3

Weak evidence from PAR-CLIP, PMID 22291592 (3):
DYRK1B, TAGLN, TMEM119

Weak evidence from PAR-CLIP, PMID 23446348 (6):
- ARL5B (ARF like GTPase 5B)
- NRF1 (nuclear respiratory factor 1)
- POLR2F (RNA polymerase II, I and III subunit F)
- TMEM167A (transmembrane protein 167A)
- UBL4A (ubiquitin like 4A)
- WBP2 (WW domain binding protein 2)

Weak evidence from PAR-CLIP, PMID 23592263 (145):
MYH14, ANKHD1-EIF4EBP3, GFRA1, NOVA2, ACTR3B, ASTN2, ZXDB, UBE2S, SFT2D2, G3BP1, SLC22A23, EPB41L1, TSPYL4, WNT3, UBN2, YAE1, DPF1, CDK14, AK2, RAB7A, KHSRP, CTDSP2, ZNF70, KIAA0513, SIX3,
UBE2V1, TJP3, TNRC6B, GATAD2A, UBA1, EIF4EBP3, TP53, SUGT1, EN2, FBXO44, GCDH, GRB2, TMPRSS5, ARF3, AIP, DUSP7, MYBL1, ATP2A3, TUBB2A, STARD3, NFAT5, HAP1, TRAF6, ZBTB7B, CSTF1,
NKD1, FKBP5, MATCAP1, DLX6, ARHGEF6, ZC3H12B, AGO2, PPFIA3, SUMO1, ARHGAP31, ASB16, HLA-A, DNLZ, SLC29A1, IL2RB, NFIX, NLGN2, SP2, KCNA5, SRCIN1, TMEM37, CCND2, MIMS1, IQSEC2, PLEKHG2,
RARA, MRE11, ZNF134, RAB5B, PEDS1, HMGA1, SHISAL1, CNBP, LINC02691, NRG4, NAV2, CD3E, PSMD11, ZNF710, ADD2, HYOU1, RNF157, ZNF619, HOXB13, HOXC4, SLC35H1, NCOR2, PSME3, PAX5, REXO2,
C20orf96, MAT1A, SORCS2, DCX, CHRDL1, SNU13, CREB3L2, GPR107, MLXIP, GATA6, NDUFA5, TPM3, HDLBP, IP6K1, ATP6V1F, HOXB5, ALS2CL, TLE3, PRR12, PDE4A, TMEM63A, CLSTN1, TBC1D25, RNF111, ZNF740,
FAAH, GLYR1, KCTD2, CNOT6L, HACE1, PNPLA6, LINC00598, ENTPD7, HHIP, BCL2L1, TPM2, PEDS1-UBE2V1, NOL10, IGFBP4, PARP11, PITPNM3, C10orf55, NTN1, SLC2A4, CHTF8

Weak evidence from PAR-CLIP, PMID 23708386 (1):
UCP2

Weak evidence from PAR-CLIP, PMID 24398324 (10):
CCDC50, HOXC6, SBK1, GIGYF1, IKBKG, CCDC88A, ZCCHC3, CHRM3, MAG, LONRF3

Weak evidence from PAR-CLIP, PMID 26701625 (65):
TRAF7 SNX11 SPEF1 TRAPPC10 STX1A BICDL1 LSM2 ADGRF2P HS6ST1 S100A16 NIBAN2 FOXK1 OGDH CTDSP1 MKNK2 UNC93B1 SFN ELFN2 RBM38 SH3BP1 LASP1 NTSR1 KMT2D DUSP14 UBR4
SSU72 TRIR CBX2 YWHAZ ANKRD52 NFE2L1 SPRY4 HPCAL1 GTF3C1 DDR1 PGAP4 ECE1 PLXNA1 CEBPB SLC6A17 NBL1 CAPN1 IST1 NR1H2 MSN SENP2 H1-0 TK1 TMEM127 UBE2D3
MICOS10-NBL1 MLF2 ZC3H7B TMEM51 HNRNPA0 PPP1R13L FGFR1 SEC16A TUBB PPP1R9B AP2M1 ARHGAP39 NHERF1 PTPA SRF

Weak evidence from PAR-CLIP, PMID 27292025 (12):
ARL6IP1, BROX, G6PC3, IGSF8, LNPEP, MARVELD1, PHB2, RPL23A, SERPINA1, SIGLEC10, VSTM4, ZIC2

microRNA: hsa-miR-6130
